# Malonyl-CoA reductase (mcr, UniProt Q96YK1)

Organism: Sulfurisphaera tokodaii str. 7
Cofactors: Magnesium
EC: 1.2.1.75

## Reactions catalysed
Malonyl-CoA + NADP => Malonyl-CoA semialdehyde + NADPH